# AKL1

Organism: Saccharomyces cerevisiae S288C
Source: Gene Ontology annotations (SGD)

Targets (3):
- SCD5 (S000005856), Scd5p: target of protein serine/threonine kinase activity, direct assay, PMID 12956961
- PAN1 (S000001445), actin cytoskeleton-regulatory complex protein PAN1: target of protein serine/threonine kinase activity, direct assay, PMID 29895620; target of protein serine/threonine kinase activity, mutant phenotype, PMID 29895620
- ENT1 (S000002320), epsin: target of protein serine/threonine kinase activity, direct assay, PMID 29895620; target of protein serine/threonine kinase activity, mutant phenotype, PMID 29895620

Regulator gene: S000000263, serine/threonine protein kinase AKL1
